Text mining of the figure suggests these Mus musculus genes: Smad5, Smad1, Bmpr2, Mtor

Caption: BMP signaling pathway involves both a canonical (SMAD-dependent) and a non-canonical (non-SMAD-dependent) pathway.
Paper: Bone Morphogenetic Proteins and Diabetic Retinopathy. Khaled Elmasry, et al. Biomolecules. 2021 Apr;11(4):593. PMC8073699, F1
Pathway figure: Bone Morphogenetic Proteins and Diabetic Retinopathy
